# ROBO
Type: protein family
Organism: Homo sapiens
Identifier: SIGNOR-PF14
Members: ROBO4, ROBO3, ROBO2, ROBO1

Targets:
1. ROBO (protein family) up-regulates ATF2 by phosphorylation at Thr71, Thr69. PMID 15916964
2. ROBO (protein family) down-regulates CCND2 by phosphorylation at Thr280. PMID 17486076
3. ROBO (protein family) down-regulates CCND3 by phosphorylation at Thr283. PMID 15326477
4. ROBO (protein family) down-regulates CDC25B by phosphorylation at Ser323, Ser375. PMID 15150265
5. ROBO (protein family) down-regulates CDC25C by phosphorylation at Ser216. PMID 15150265